Pathway: molybdopterin biosynthesis
Organism: Peptoclostridium acidaminophilum (Eubacterium acidaminophilum)

Class: Cofactor biosynthesis

Member: GTP 3',8-cyclase, gene moaA, UniProt Q93KD1, EC 4.1.99.22
  GTP + AH2 + S-adenosyl-L-methionine = (8S)-3',8-cyclo-7,8-dihydroguanosine 5'-triphosphate + 5'-deoxyadenosine + L-methionine + A + H(+) [RHEA:49576]
  Cofactors: [4Fe-4S] cluster
  Function: Catalyzes the cyclization of GTP to (8S)-3',8-cyclo-7,8-dihydroguanosine 5'-triphosphate.
  Evidence for the pathway: by sequence model
Member: Cyclic pyranopterin monophosphate synthase, gene moaC, UniProt Q93KD0, EC 4.6.1.17
  (8S)-3',8-cyclo-7,8-dihydroguanosine 5'-triphosphate = cyclic pyranopterin phosphate + diphosphate [RHEA:49580]
  Function: Catalyzes the conversion of (8S)-3',8-cyclo-7,8-dihydroguanosine 5'-triphosphate to cyclic pyranopterin monophosphate (cPMP).
  Evidence for the pathway: by sequence model
